Organism: Escherichia coli K-12
EC: 2.3.1.180
Copies in the complex: 2

Function:
Involved in 3-oxoacyl-[acyl-carrier-protein] synthase activity. Catalyzes the condensation reaction of fatty acid synthesis by the addition to an acyl acceptor of two carbons from malonyl-ACP. Catalyzes the first condensation reaction which initiates fatty acid synthesis and may therefore play a role in governing the total rate of fatty acid production. Possesses both acetoacetyl-ACP synthase and acetyl transacylase activities. Has some substrate specificity for acetyl-CoA. Its substrate specificity determines the biosynthesis of straight-chain of fatty acids instead of branched-chain.

Reactions catalysed:
a malonyl-[acp] + Hydrogen Ion + Acetyl-CoA => Carbon dioxide + Coenzyme A + acetoacetyl-[acp] 
Acetyl-CoA + a holo-[acyl-carrier protein] => Coenzyme A + an acetyl-[acp]

Enzyme or complex: KASIII (3-oxoacyl-[acyl-carrier-protein] synthase 3, fabH, UniProt P0A6R0)